Glycolysis in Mycobacterium avium (strain 104)

Class: Carbohydrate degradation

Sub-pathway: D-glyceraldehyde 3-phosphate and glycerone phosphate from D-glucose
Step 2 of 4: Glucose-6-phosphate isomerase, gene pgi (MAV_1068), UniProt A0QBN4, EC 5.3.1.9
  alpha-D-glucose 6-phosphate = beta-D-fructose 6-phosphate [RHEA:11816]
  Location: Cytoplasm
  Evidence for the pathway: by sequence model

Sub-pathway: D-glyceraldehyde 3-phosphate from glycerone phosphate
Step 1 of 1: Triosephosphate isomerase, gene tpiA (MAV_3339), UniProt A0QHY3, EC 5.3.1.1
  D-glyceraldehyde 3-phosphate = dihydroxyacetone phosphate [RHEA:18585]
  Location: Cytoplasm
  Evidence for the pathway: by sequence model

Sub-pathway: pyruvate from D-glyceraldehyde 3-phosphate
Step 2 of 5: Phosphoglycerate kinase, gene pgk (MAV_3340), UniProt A0QHY4, EC 2.7.2.3
  (2R)-3-phosphoglycerate + ATP = (2R)-3-phospho-glyceroyl phosphate + ADP [RHEA:14801]
  Location: Cytoplasm
  Evidence for the pathway: by sequence model
Step 3 of 5: 2,3-bisphosphoglycerate-dependent phosphoglycerate mutase, gene gpmA (MAV_4662), UniProt A0QLK3, EC 5.4.2.11
  (2R)-2-phosphoglycerate = (2R)-3-phosphoglycerate [RHEA:15901]
  Function: Catalyzes the interconversion of 2-phosphoglycerate and 3-phosphoglycerate.
  Evidence for the pathway: by sequence model
Step 4 of 5: Enolase, gene eno (MAV_1164), UniProt A0QBX4, EC 4.2.1.11
  (2R)-2-phosphoglycerate = phosphoenolpyruvate + H2O [RHEA:10164]
  Cofactors: Mg(2+)
  Location: Cytoplasm. Secreted. Cell surface
  Function: Catalyzes the reversible conversion of 2-phosphoglycerate (2-PG) into phosphoenolpyruvate (PEP). It is essential for the degradation of carbohydrates via glycolysis.
  Evidence for the pathway: by sequence model
